Organism: Pectobacterium carotovorum subsp. carotovorum (strain PC1)

Sub-pathway: dUMP from dCTP (dUTP route)
Step 1 of 2: dCTP deaminase, gene dcd (PC1_1290), UniProt C6DCI7, EC 3.5.4.13
  dCTP + H2O + H(+) = dUTP + NH4(+) [RHEA:22680]
  Function: Catalyzes the deamination of dCTP to dUTP.
  Evidence for the pathway: by sequence model
Step 2 of 2: Deoxyuridine 5'-triphosphate nucleotidohydrolase, gene dut (PC1_4102), UniProt C6DIC3, EC 3.6.1.23
  dUTP + H2O = dUMP + diphosphate + H(+) [RHEA:10248]
  Cofactors: Mg(2+)
  Function: This enzyme is involved in nucleotide metabolism: it produces dUMP, the immediate precursor of thymidine nucleotides and it decreases the intracellular concentration of dUTP so that uracil cannot be incorporated into DNA.
  Evidence for the pathway: by sequence model

Pathway: dUMP biosynthesis (pyrimidine metabolism) in Pectobacterium carotovorum subsp. carotovorum (strain PC1).
